KNS1 (SGD:S000003942)
GO-CAM causal activity model. Organism: Saccharomyces cerevisiae S288C.

Annotated activities:
- KNS1 acts in negative regulation of transcription by RNA polymerase III [PMID 22364741]
- KNS1 has protein kinase activity [PMID 16319894]
- KNS1 has protein serine/threonine kinase activity [PMID 8910305]
- KNS1 has protein serine/threonine kinase activity; input CKB1 [PMID 25631054]
- KNS1 has protein tyrosine kinase activity [PMID 8910305]
Other statements:
- KNS1 (located in cytoplasm) [PMID 22364741]
- KNS1 (located in nucleus) [PMID 22364741]